diazepinomicin biosynthesis

Organisms with evidence: Pseudomonas fluorescens, Pseudomonas aeruginosa, Micromonospora sp. RV115
Source: MetaCyc
The source copy stores no step order; order and directions below are inferred from shared metabolites.

Identifier: PWY-8382
Pathway class: Toxin Biosynthesis
Expected taxonomic range: Bacteria

Reaction steps:
1. chorismate + L-glutamine <=> (2S)-2-amino-4-deoxy-chorismate + L-glutamate (EC 2.6.1.86; RXN-9028)
   enzyme: 2-amino-4-deoxychorismate synthase [Pseudomonas fluorescens], encoded by phzE (Q51791)
2. (2S)-2-amino-4-deoxy-chorismate + H2O => (5S,6S)-6-amino-5-hydroxycyclohexa-1,3-diene-1-carboxylate + pyruvate (EC 3.3.2.15; RXN-9030)
   enzyme: 2-amino-4-deoxychorismate hydrolase [Pseudomonas aeruginosa], encoded by phzD (PA4213)
3. (5S,6S)-6-amino-5-hydroxycyclohexa-1,3-diene-1-carboxylate + NAD+ => 3-hydroxyanthranilate + NADH + 2 H+ (EC 1.3.1.-; RXN-23299)
   enzyme: (5S,6S)-6-amino-5-hydroxycyclohexa-1,3-diene-1-carboxylate dehydrogenase, gene not recorded
4. 3-hydroxyanthranilate + ATP + H+ => 3-hydroxyanthranilate adenylate + diphosphate (RXN-23294)
   no enzyme is linked to this step in the database
5. 3-amino-5-hydroxybenzoate + oxygen + NADH + 2 H+ => 5-aminobenzene-1,3-diol + CO2 + H2O + NAD+ (EC 1.14.13.-; RXN-23298)
   enzyme: 3-amino-5-hydroxybenzoate 1-monooxygenase (decarboxylating), gene not recorded
6. 5-aminobenzene-1,3-diol + oxygen + NADPH + H+ => 6-aminobenzene-1,2,4-triol + H2O + NADP+ (EC 1.14.13.-; RXN-23297)
   enzyme: 5-aminobenzene-1,3-diol 6-monooxygenase, gene not recorded
7. 6-aminobenzene-1,2,4-triol + oxygen + 2 reduced ferredoxin [iron-sulfur] cluster + H+ => 2-amino-6-hydroxy-1,4-benzoquinone + 2 H2O + 2 oxidized ferredoxin [iron-sulfur] cluster (EC 1.14.19.-; RXN-23296)
   enzyme: 6-aminobenzene-1,2,4-triol oxidase, gene not recorded
8. 2-amino-6-hydroxy-1,4-benzoquinone + 3-hydroxyanthranilate adenylate + a reduced unknown electron carrier => 4,6,8-trihydroxydibenzodiazepinone + AMP + H2O + an oxidized unknown electron carrier (RXN-23295)
   no enzyme is linked to this step in the database
   follows step 4
9. 4,6,8-trihydroxydibenzodiazepinone + (2E,6E)-farnesyl diphosphate => diazepinomicin + diphosphate (EC 2.5.1.M31; RXN-15400)
   enzyme: 4,6,8-trihydroxydibenzodiazepinone farnesyltransferase [Micromonospora sp. RV115], encoded by dzmP (W0LV34); activated by Mg2+, sodium chloride

Genes (3): phzE, phzD, dzmP
